MNXR172169: alcohol dehydrogenase (nicotinoprotein)

Reaction: ethanol (MNXM1108092) + 3,4-dimethoxybenzaldehyde (MNXM2607) = (3,4-dimethoxyphenyl)methanol (MNXM730489) + acetaldehyde (MNXM75)
Mass and charge balanced.
Compounds:
- ethanol (MNXM1108092; chebi:16236), C2H6O, charge 0, SMILES CCO
- 3,4-dimethoxybenzaldehyde (MNXM2607; chebi:17098), C9H10O3, charge 0, SMILES COC1=C(OC)C=C(C=O)C=C1
- (3,4-dimethoxyphenyl)methanol (MNXM730489; chebi:62150), C9H12O3, charge 0, SMILES COC1=C(OC)C=C(CO)C=C1
- acetaldehyde (MNXM75; chebi:15343), C2H4O, charge 0, SMILES CC=O
EC numbers: 1.1.99.36 (alcohol dehydrogenase (nicotinoprotein))

The same reaction in each source database:
- SABIO-RK 14279: Acetaldehyde + Veratryl alcohol = Ethanol + Veratraldehyde
